Pathway: osmoregulated periplasmic glucan (OPG) biosynthesis
Organism: Sodalis glossinidius (strain morsitans)

Class: Glycan metabolism

Member: Glucans biosynthesis protein G, gene mdoG (SG1045), UniProt Q2NU55
  Location: Periplasm
  Function: Involved in the biosynthesis of osmoregulated periplasmic glucans (OPGs).
  Evidence for the pathway: by sequence model
